polyallylamine
Rattus norvegicus, Comparative Toxicogenomics Database, MeSH C063994

Effects on cell and tissue processes:
- Lidocaine inhibits the reaction [polyallylamine results in increased histamine secretion mediated by immunoglobulin], in Mast Cells, Cells, Cultured (PMID 1692096)
- polyallylamine results in increased histamine secretion mediated by immunoglobulin, in Mast Cells, Cells, Cultured (PMID 1692096)
